One subsystem of Curated model of A. baumannii AYE (BioModels MODEL2406250007), a genome-scale metabolic model of Acinetobacter baumannii AYE: 1 reaction.

reaction | equation | compartment | EC | gene rule | PMID
Deoxycytidine transport in via proton symport | Deoxycytidine [extracellular space] + H+ [extracellular space] => Deoxycytidine [cytosol] + H+ [cytosol] | several | - | - | -

Subsystem: DC transport